Regulator: cetuximab
Type: antibody
Organism: Homo sapiens
Identifier: DB00002

Targets:
1. cetuximab (antibody) down-regulates the activity of EGFR by binding. PMID 16336752